# 5-hydroxy-2,4-dioxopentanoate glycolylhydrolase
KEGG reaction R01335

Equation:
Glycolate + Pyruvate <=> 5-Hydroxy-2,4-dioxopentanoate + H2O

Compounds:
- H2O (C00001, H2O)
- Pyruvate (C00022, C3H4O3)
- Glycolate (C00160, C2H4O3)
- 5-Hydroxy-2,4-dioxopentanoate (C05406, C5H6O5)

Substrate-product pairs:
- Pyruvate / 5-Hydroxy-2,4-dioxopentanoate (RC00326)
- Glycolate / 5-Hydroxy-2,4-dioxopentanoate (RC00995)

Enzymes:
- (EC 3.7.1.-)
